Pathway figure: Regulation of ARE-mRNA abundance by glycolytic flux
Paper: Metabolic ROS Signaling: To Immunity and Beyond. A. Y. Andreyev, et al. Biochemistry (Mosc). 2020;85(12):1650-1667. PMC7768995, F1
Automatic matches of the figure's words to Homo sapiens gene names (unchecked): GAPDH

Caption: Mechanisms of regulation of ARE-mRNA abundance by glycolytic flux. Enzymes may be regulated by fluxes only indirectly through changes in metabolite abundances. Accordingly, the moonlighting mRNA-binding function of GAPDH is regulated by abundance of its substrates, G-3P and pyridine nucleotides. GAPDH, mRNA and a skeleton scheme of glycolytic pathway are shown in green, red and blue, respectively; basal lactate production is inconsequential and omitted for simplicity (a-c). Width of the arrows depicts the magnitude of the fluxes and the size of the font depicts the abundance of metabolites. (X) Indicates the restriction point in the pathway; under normal conditions (a) the restriction points are ATP-producing enzymes that are suppressed by competition from mitochondrial ATP production. Galactose shares most of classical glycolytic pathway but is slow to enter it (b and c). This leads to GAPDH binding, and depleting, of ARE-mRNAs, including IFNγ (b), the process reversible by exogenous G-3P (c) []. A hypothetical glycolytic switch scenario (d) could lead to a decreased IFNγ mRNA (and protein), in apparent discrepancy with observed IFNγ production. This discrepancy would require additional research to resolve.
